Curated chemical-gene interactions, Comparative Toxicogenomics Database
Organism: Salmo salar

The compound binds to protein:
- ESR1 (PMID 11944962)

Compound: Testosterone (MeSH D013739)
